NRTN (Homo sapiens): relations recorded in Comparative Toxicogenomics Database
This database curates links between chemicals and genes. Its gene-to-gene pairs are inferred by rule, often only because both genes are linked to the same chemical, so the cited papers may not show a direct effect.

NRTN has its expression controlled by NOG [PMID 27188386]; TP53 [PMID 19363521].
NRTN is affected by 17alpha-ethynylestradiol [PMID 18936297]; 17beta-estradiol [PMID 20106945, 23019147]; 2,3,7,8-tetrachlorodibenzodioxine [PMID 27913140]; 4,4'-sulfonyldiphenol [PMID 34831106]; 5-aza-2'-deoxycytidine [PMID 19363521]; Arsenic [PMID 24675094]; Arsenic Trioxide [PMID 26705709]; N(alpha)-methyl-L-tryptophan [PMID 31054353]; N-methyl-4-phenylpyridinium [PMID 24810058]; aflatoxin B1 [PMID 20106945, 22100608, 27153756]; arachidonic acid [PMID 16704987]; benzo[a]pyrene [PMID 21839799, 27901495, 32234424, 32417428]; bisphenol A [PMID 23019147, 25181051, 32156529, 33670352, 34831106, 34947998]; bisphenol F [PMID 34831106]; carmustine [PMID 15980968]; copper(II) sulfate [PMID 19549813]; cyclosporin A [PMID 20106945, 27989131]; dicrotophos [PMID 28302478]; diethylstilbestrol [PMID 19371625]; dorsomorphin [PMID 27188386]; entinostat [PMID 27188386]; genistein [PMID 19371625, 23019147]; methylmercury chloride [PMID 27188386, 28001369]; phenylmercury acetate [PMID 26272509, 27188386]; silicon dioxide [PMID 25895662].
NRTN is affected by sunitinib [PMID 31533062]; triacsin C [PMID 16704987]; trichostatin A [PMID 24935251, 26272509, 27188386]; urethane [PMID 28818685]; valproic acid [PMID 21427059, 23179753, 25979313, 27188386, 29154799, 35594946]; zearalenone [PMID 19371625].